# outer membrane protein, multidrug efflux system
KEGG ortholog K18139
Symbol: oprM, emhC, ttgC, cusC, adeK, smeF, mtrE, cmeC, gesC

[Pathways]
- beta-Lactam resistance (map01501)
- Quorum sensing (map02024)

[Modules]
- Multidrug resistance, efflux pump MexJK-OprM (M00642)
- Multidrug resistance, efflux pump MexXY-OprM (M00643)
- Multidrug resistance, efflux pump MexAB-OprM (M00718)

[Functional classification]
- KEGG Orthology (KO) > Brite Hierarchies > Protein families: signaling and cellular processes > Transporters
- KEGG Orthology (KO) > Brite Hierarchies > Protein families: signaling and cellular processes > Antimicrobial resistance genes
- Transporters > Other transporters > Pores ion channels
- Antimicrobial resistance genes > Gene sets > Multipdrug resistance modules > Multidrug resistance, efflux pump MexAB-OprM
- Antimicrobial resistance genes > Gene sets > Multipdrug resistance modules > Multidrug resistance, efflux pump MexJK-OprM
- Antimicrobial resistance genes > Gene sets > Multipdrug resistance modules > Multidrug resistance, efflux pump MexXY-OprM

[Genes in model organisms]
- Pseudomonas aeruginosa PAO1: oprM, opmQ, PA2525, PA3894, PA5158

[Cross-references]
- COG: COG1538
- TC: 1.B.17 2.A.6.2

[References]
- Li XZ et al. Role of mexA-mexB-oprM in antibiotic efflux in Pseudomonas aeruginosa. Antimicrob Agents Chemother 39:1948-53 (1995) PMID:8540696
- Pontel LB et al. GolS controls the response to gold by the hierarchical induction of Salmonella-specific genes that include a CBA efflux-coding operon. Mol Microbiol 66:814-25 (2007) doi:10.1111/j.1365-2958.2007.05963.x
